5-phospho-alpha-D-ribose 1-diphosphate biosynthesis in Pectobacterium parmentieri (strain WPP163) (Pectobacterium wasabiae (strain WPP163))

Class: Metabolic intermediate biosynthesis

Sub-pathway: 5-phospho-alpha-D-ribose 1-diphosphate from D-ribose 5-phosphate (route II)
Step 3 of 3: Ribose 1,5-bisphosphate phosphokinase PhnN, gene phnN (Pecwa_0582), UniProt D0KG93, EC 2.7.4.23
  alpha-D-ribose 1,5-bisphosphate + ATP = 5-phospho-alpha-D-ribose 1-diphosphate + ADP [RHEA:20109]
  Evidence for the pathway: by sequence model
